cobalamin biosynthetic protein CbiD (cbiD, PA2908)

Organism: Pseudomonas aeruginosa PAO1
Location: Unknown
General function: cofactor biosynthetic process, cobalamin biosynthetic process

Gene Ontology
Process: cofactor biosynthetic process; cobalamin biosynthetic process